Curated chemical-gene interactions, Comparative Toxicogenomics Database
Organism: Danio rerio

Effects on cell and tissue processes:
- [epoxiconazole affects alanine metabolic process] which results in increased abundance of the compound, in Tissues (PMID 28601015)
- [4-bromo-2-(4-chlorophenyl)-5-(trifluoromethyl)-1H-pyrrole-3-carbonitrile affects amino acid biosynthetic process] which results in decreased abundance of the compound, in Embryo, Nonmammalian (PMID 33027873)
- [bisphenol B affects amino acid metabolic process] which affects the abundance of the compound, in Tissues (PMID 36152365)
- [bisphenol F affects amino acid metabolic process] which affects the abundance of the compound, in Tissues (PMID 36152365)
- [prothioconazole affects regulation of cellular amino acid metabolic process] which results in increased abundance of the compound, in Embryo, Nonmammalian (PMID 31574395)

Compound: Alanine (MeSH D000409)
